Dimethylallyl diphosphate biosynthesis in Rippkaea orientalis (strain PCC 8801 / RF-1) (Cyanothece sp. (strain PCC 8801))

Class: Isoprenoid biosynthesis

Sub-pathway: dimethylallyl diphosphate from (2E)-4-hydroxy-3-methylbutenyl diphosphate
Step 1 of 1: 4-hydroxy-3-methylbut-2-enyl diphosphate reductase, gene ispH (PCC8801_2610), UniProt B7K4V8, EC 1.17.7.4
  isopentenyl diphosphate + 2 oxidized [2Fe-2S]-[ferredoxin] + H2O = (2E)-4-hydroxy-3-methylbut-2-enyl diphosphate + 2 reduced [2Fe-2S]-[ferredoxin] + 2 H(+) [RHEA:24488]
  dimethylallyl diphosphate + 2 oxidized [2Fe-2S]-[ferredoxin] + H2O = (2E)-4-hydroxy-3-methylbut-2-enyl diphosphate + 2 reduced [2Fe-2S]-[ferredoxin] + 2 H(+) [RHEA:24825]
  Cofactors: [4Fe-4S] cluster
  Function: Catalyzes the conversion of 1-hydroxy-2-methyl-2-(E)-butenyl 4-diphosphate (HMBPP) into a mixture of isopentenyl diphosphate (IPP) and dimethylallyl diphosphate (DMAPP). Acts in the terminal step of the DOXP/MEP pathway for isoprenoid precursor biosynthesis.
  Evidence for the pathway: by sequence model
